ICAM2 interactions
KEGG network element N01965, Homo sapiens
Type: Reference

[Definition]
(LFA1,MAC1,CD209) == ICAM2 -> (ERM+ACTN+(ACTB,ACTG1))

[Steps]
(1) (LFA1,MAC1,CD209) ((ITGAL+ITGB2), (ITGAM+ITGB2), CD209) forms a complex with ICAM2.
(2) ICAM2 activates (ERM+ACTN+(ACTB,ACTG1)) ((EZR, RDX, MSN)+(ACTN1, ACTN4)+(ACTB, ACTG1)).

[Genes]
  ITGAL; integrin subunit alpha L (GeneID 3683)
  ITGB2; integrin subunit beta 2 (GeneID 3689)
  ITGAM; integrin subunit alpha M (GeneID 3684)
  CD209; CD209 molecule (GeneID 30835)
  ICAM2; intercellular adhesion molecule 2 (GeneID 3384)
  EZR; ezrin (GeneID 7430)
  RDX; radixin (GeneID 5962)
  MSN; moesin (GeneID 4478)
  ACTN1; actinin alpha 1 (GeneID 87)
  ACTN4; actinin alpha 4 (GeneID 81)
  ACTB; actin beta (GeneID 60)
  ACTG1; actin gamma 1 (GeneID 71)

[Network maps]
  IgSF CAM signaling (nt06546)

[Pathways]
  IGSF CAM signaling (hsa04517)

[References]
  Guerra-Espinosa C et al. ICAMs in Immunity, Intercellular Adhesion and Communication. Cells 13:cells13040339 (2024) doi:10.3390/cells13040339
  Turowski P et al. Pharmacological targeting of ICAM-1 signaling in brain endothelial cells: potential for treating neuroinflammation. Cell Mol Neurobiol 25:153-70 (2005) doi:10.1007/s10571-004-1380-0
